POLD3 (polymerase (DNA-directed), delta 3, accessory subunit)
Signalling relations curated in SPIKE. Organism: Homo sapiens.

- Member of: DNA Polymerase delta tetramer (complex)
- Upstream: E2F3 activates (+) POLD3 by transcription regulation. Generated from Curie catalysis cre1080 and reaction () [Calzone 2008, PMID 18319725]
- Upstream: E2F6 inhibits (-) POLD3 by transcription regulation. Generated from Curie catalysis cre1010 and reaction () [Calzone 2008, PMID 18319725]
- Upstream: E2F4 inhibits (-) POLD3 by transcription regulation. Generated from Curie catalysis cre1150 and reaction () [Calzone 2008, PMID 18319725]
- Interacts with: POLD1 (Y2H) [PMID 17145710]; PCNA (Y2H) [PMID 16763556]